Relations of Homo sapiens SMAD9 in Comparative Toxicogenomics Database, through Pathway Commons
Pathway Commons computed the links between genes from records about chemicals. Many just mean that two genes share a chemical or a treatment in the cited papers.

SMAD9 has its expression controlled by GREM1 [PMID 22525892]; NOG [PMID 27188386]; NR1I2 [PMID 21127053].
SMAD9 has its state changed by GDF2 [PMID 9748228, 9920917, 17068149, 17311849, 19592636].
SMAD9 is affected by 2-naphthylamine [PMID 18247414]; Arsenic [PMID 24675094]; CGP 52608 [PMID 28238834]; N(alpha)-methyl-L-tryptophan [PMID 31054353]; Nicotine [PMID 18247414]; Resveratrol [PMID 21745208]; aflatoxin B1 [PMID 21641981, 30157460]; all-trans-retinoic acid [PMID 16604517, 21934132, 23724009]; aristolochic acid A [PMID 22525892, 33212167]; aucubin [PMID 29408431]; benzo[a]pyrene [PMID 18247414, 26238291, 27901495, 34015484]; bis(2-ethylhexyl) phthalate [PMID 31163220]; bisphenol A [PMID 33376534]; cadmium atom [PMID 33559965]; caffeine [PMID 35688186]; cyclosporin A [PMID 25562108]; diethylstilbestrol [PMID 36621641]; dorsomorphin [PMID 23936038, 27188386]; doxorubicin [PMID 29803840]; entinostat [PMID 26272509, 27188386]; leflunomide [PMID 28988120]; methylmercury chloride [PMID 23458150, 26272509, 28001369]; paracetamol [PMID 26690555, 33387578]; phenylmercury acetate [PMID 26272509, 27188386]; potassium chromate [PMID 22714537].
SMAD9 is affected by progesterone [PMID 21540246]; rifampicin [PMID 21127053]; sirtinol [PMID 21745208]; sodium arsenite [PMID 28589171, 29301061, 34032870]; succimer [PMID 26378955]; sunitinib [PMID 31533062]; tert-butyl hydroperoxide [PMID 27509014]; trichostatin A [PMID 15901671, 24935251]; triclosan [PMID 30510588]; valproic acid [PMID 15901671, 23179753, 24935251, 26272509, 27188386, 28001369].
SMAD9 is in a complex with RORA.